Voriconazole (JP19/USP/INN)
KEGG drug D00578
Also called: Vfend (TN)

Properties
- Formula: C16H14F3N5O
- Exact mass: 349.1150
- Mol weight: 349.31

Efficacy
- Antifungal, Ergosterol biosynthesis inhibitor

Diseases
- Invasive aspergillosis
- Esophageal candidiasis
- Scedosporiosis

Targets
- sterol 14alpha-demethylase

Pathways of the targets
- Steroid biosynthesis (ko00100)

Interactions
- CYP inhibition: CYP3A

Class
- Antifungal
- DG01523  Triazole antifungal
- Metabolizing enzyme inhibitor
- DG02852  CYP3A/CYP3A4 inhibitor

Products
- VORICONAZOLE (Ajanta Pharma Limited), VORICONAZOLE (Alvogen), VORICONAZOLE (American Health Packaging), VORICONAZOLE (Amneal Pharmaceuticals LLC), VORICONAZOLE (Aurobindo Pharma Limited), VORICONAZOLE (Bryant Ranch Prepack), VORICONAZOLE (Cadila Healthcare Limited), VORICONAZOLE (Cadila Healthcare Limited), VORICONAZOLE (Fosun Pharma USA), VORICONAZOLE (Fresenius Kabi USA), VORICONAZOLE (Gland Pharma Limited), VORICONAZOLE (Glenmark Pharmaceuticals), VORICONAZOLE (Golden State Medical Supply), VORICONAZOLE (Greenstone LLC), VORICONAZOLE (Lupin Pharmaceuticals), VORICONAZOLE (Lupin Pharmaceuticals), VORICONAZOLE (Major Pharmaceuticals), VORICONAZOLE (Major Pharmaceuticals), VORICONAZOLE (Major Pharmaceuticals), VORICONAZOLE (Mckesson Corporation DBA SKY Packaginng), VORICONAZOLE (Mylan Institutional), VORICONAZOLE (Mylan Pharmaceuticals), VORICONAZOLE (NorthStar Rx LLC), VORICONAZOLE (Novel Laboratories), VORICONAZOLE (Novel Laboratories), VORICONAZOLE (Rising Pharmaceuticals), VORICONAZOLE (Sandoz), VORICONAZOLE (Sandoz), VORICONAZOLE (Slate Run Pharmaceuticals), VORICONAZOLE (Solco Healthcare U.S.), VORICONAZOLE (VersaPharm Incorporated), VORICONAZOLE (Viona Pharmaceuticals), VORICONAZOLE (Zydus Pharmaceuticals (USA))

Classification
- Anatomical Therapeutic Chemical (ATC) classification > J ANTIINFECTIVES FOR SYSTEMIC USE > J02 ANTIMYCOTICS FOR SYSTEMIC USE > J02A ANTIMYCOTICS FOR SYSTEMIC USE > J02AC Triazole and tetrazole derivatives > J02AC03 Voriconazole
- USP drug classification > Antifungals > Voriconazole
- Therapeutic category of drugs in Japan > 6  Agents against pathologic organisms and parasites > 61  Antibiotics > 617  Acting mainly on mold > 6179  Others
- Drug groups > Antifungal > DG01523  Triazole antifungal
- Drug groups > Metabolizing enzyme inhibitor > DG02852  CYP3A/CYP3A4 inhibitor
- Drug classes > Antifungal > DG01523  Triazole antifungal
- Antimicrobials > Antifungals > Ergosterol biosynthesis inhibitor > Triazole
- Antimicrobials abbreviations > Antifungals > Ergosterol biosynthesis inhibitor > Triazole
- Drugs listed in the Japanese Pharmacopoeia > Chemicals
- New drug approvals in the USA [br08319.html] > New molecular entities and new therapeutic biological products
- New drug approvals in Europe [br08329.html] > European public assessment reports (EPAR) authorised medicine
- New drug approvals in Japan [br08318.html] > Drugs with new active ingredients
- New drug approvals in the USA, Europe and Japan [br08328.html] > Approval dates by FDA, EMA and PMDA
- Drug metabolizing enzymes and transporters [br08309.html] > Drug metabolizing enzymes
- Pharmacogenomic biomarkers [br08341.html] > Polymorphisms and mutations affecting drug response

Comment
- Same as: C07622
- Therapeutic category: 6179
- ATC code: J02AC03
- Product: D00578<JP/US>

Cross-references
- CAS: 137234-62-9
- PubChem: 7847644
- ChEBI: 10023
- PDB-CCD: VOR[PDBj]
- LigandBox: D00578
- NIKKAJI: J709.476K
